Relations of Homo sapiens DDX5 in PhosphoSitePlus, through Pathway Commons

DDX5 has its phosphorylation controlled by ABL1 [PMID 17018282, 17384675, 17412694, 27014871]; MAPK14 [PMID 23110695, 23749302, 25159151]; MAPKAPK2 [PMID 23482664]; PAK5 [PMID 34936874].